MS 7
KEGG glycan G00974
Also called: (Gal)1 (GlcNAc)4 (LFuc)1 (Man)3 (Neu5Ac)1 (Asn)1

## Properties
Mass: 1898.8 (Asn)
Composition: (Gal)1 (GlcNAc)4 (LFuc)1 (Man)3 (Neu5Ac)1 (Asn)1

## References
Olczak M and Watorek W. Structural analysis of N-glycans from human neutrophil azurocidin. Biochem Biophys Res Commun 293:213-9 (2002) PMID:12054586
